MNXR203900: reaction in the MetaNetX namespace

Reaction: PMF (MNXM01) [side 1] + 2-hydroxy S-ibuprofen-glucuronide (MNXM1560260) [side 1] = PMF (MNXM01) [side 2] + 2-hydroxy S-ibuprofen-glucuronide (MNXM1560260) [side 2]
Mass and charge balanced. Transport between compartments.
Compounds:
- PMF (MNXM01; mnx:PMF), H, charge 1, SMILES [H+]
- 2-hydroxy S-ibuprofen-glucuronide (MNXM1560260; vmhM:2hibupglu_S), C19H25O9, charge -1, SMILES CC(C(=O)OC1OC(C(=O)[O-])C(O)C(O)C1O)C1=CC=C(CC(C)(C)O)C=C1

The same reaction in each source database:
- VMH 2HIBUPGLU_St2: h [extracellular] + 2-hydroxy S-ibuprofen-glucuronide [extracellular] => h [cytosol] + 2-hydroxy S-ibuprofen-glucuronide [cytosol]
- VMH 2HIBUPGLU_St2pp: h [periplasm] + 2-hydroxy S-ibuprofen-glucuronide [periplasm] => h [cytosol] + 2-hydroxy S-ibuprofen-glucuronide [cytosol]
